MNXR193599: testosterone 17beta-dehydrogenase (NADP(+))

Reaction: 17beta-hydroxy-5alpha-androstan-3,11-dione (MNXM1132679) + NADP(+) (MNXM5) = H(+) (MNXM1) + 5alpha-androstan-3,11,17-trione (MNXM38334) + NADPH (MNXM738702)
Mass and charge balanced.
Compounds:
- 17beta-hydroxy-5alpha-androstan-3,11-dione (MNXM1132679; chebi:234448), C19H28O3, charge 0, SMILES C[C@]12CCC(=O)C[C@@H]1CC[C@H]1[C@@H]3CC[C@H](O)[C@@]3(C)CC(=O)[C@@H]12
- NADP(+) (MNXM5; chebi:58349), C21H25N7O17P3, charge -3, SMILES NC(=O)C1=CC=C[N+]([C@@H]2O[C@H](COP(=O)([O-])OP(=O)([O-])OC[C@H]3O[C@@H](N4C=NC5=C4N=CN=C5N)[C@H](OP(=O)([O-])[O-])[C@@H]3O)[C@@H](O)[C@H]2O)=C1
- H(+) (MNXM1; mnx:PROTON), H, charge 1, SMILES [H+]
- 5alpha-androstan-3,11,17-trione (MNXM38334; chebi:34463), C19H26O3, charge 0, SMILES C[C@]12CCC(=O)C[C@@H]1CC[C@@H]1[C@@H]2C(=O)C[C@]2(C)C(=O)CC[C@@H]12
- NADPH (MNXM738702; chebi:57783), C21H26N7O17P3, charge -4, SMILES NC(=O)C1=CN([C@@H]2O[C@H](COP(=O)([O-])OP(=O)([O-])OC[C@H]3O[C@@H](N4C=NC5=C4N=CN=C5N)[C@H](OP(=O)([O-])[O-])[C@@H]3O)[C@@H](O)[C@H]2O)C=CC1
EC numbers: 1.1.1.64 (testosterone 17beta-dehydrogenase (NADP(+)))

The same reaction in each source database:
- MetaCyc RXN-22006: 11-oxodihydrotestosterone + NADP+ <= 11-oxo-5alpha-androstanedione + NADPH + H+
